Lathodoratin
KEGG compound C09012

Properties:
Formula: C11H10O4
Exact mass: 206.0579
Mol weight: 206.19

Classification:
Lipids > PK  Polyketides > PK13 Aromatic polyketides > PK1311 Benzopyranoids
Phytochemical compounds > Polyketides > Pyrones > Chromones

Cross-references:
CAS: 76693-50-0
PubChem: 11204
KNApSAcK: C00002433
NIKKAJI: J596.558F
